EC 3.5.1.4: amidase (BRENDA) (part 4 of 8)
Reaction: a monocarboxylic acid amide + H2O = a monocarboxylate + NH3

Martins, S.; Karmali, A.; Andrade, J.; Custodio, A.; Serralheiro, M.L. Characterization of monoclonal antibodies against altered (T103I) amidase from Pseudomonas aeruginosa (2005), Mol. Biotechnol., 30, 207-219.
Organisms: Pseudomonas aeruginosa
Substrates and products: 4-nitroacetanilide + H2O -> 4-nitroaniline + acetate
Inhibitors (-): effects of specific monoclonal antibodies on wild-type and mutant enzyme activity
Specific activity: effects of specific monoclonal antibodies on wild-type and mutant enzyme activity
Variants: T103I (site-directed mutagenesis, binding of specific monoclonal antibodies to the mutant enzyme compared to the wild-type enzyme)
Subunits: epitope binding of specific monoclonal antibodies to the wild-type and T103I mutant enzyme, overview
pH optimum: 7.2 (assay at)
Temperature optimum: 25 °C (assay at)
Purification: recombinant wild-type and mutant enzymes by acetamide affinity chromatography and gel filtration

Martins, S.; Lourenco, S.; Karmali, A.; Serralheiro, M.L. Monoclonal antibodies recognize conformational epitopes on wild-type and recombinant mutant amidases from Pseudomonas aeruginosa (2007), Mol. Biotechnol., 37, 136-145.
Organisms: Pseudomonas aeruginosa, Pseudomonas aeruginosa 8602
Substrates and products: 4-nitroacetanilide + H2O -> 4-nitroaniline + acetate [Pseudomonas aeruginosa, Pseudomonas aeruginosa 8602]
Specific activity: effects of specific monoclonal antibodies on wild-type and mutant enzyme activity [Pseudomonas aeruginosa]
Variants: T103I (site-directed mutagenesis, binding of specific monoclonal antibodies to the mutant enzyme compared to the wild-type enzyme) [Pseudomonas aeruginosa]
Subunits: epitope binding of specific monoclonal antibodies to the wild-type and T103I mutant enzyme, overview [Pseudomonas aeruginosa]
pH optimum: 7.2 (assay at) [Pseudomonas aeruginosa]
Temperature optimum: 25 °C (assay at) [Pseudomonas aeruginosa]
Cloning: expression of wild-type and mutant enzymes in Escherichia coli [Pseudomonas aeruginosa]
Purification: recombinant wild-type and mutant enzymes from Escherichia coli by acetamide affinity chromatography and gel filtration [Pseudomonas aeruginosa]

Kimani, S.W.; Agarkar, V.B.; Cowan, D.A.; Sayed, M.F.; Sewell, B.T. Structure of an aliphatic amidase from Geobacillus pallidus RAPc8 (2007), Acta Crystallogr. Sect. D, 63, 1048-1058.
Organisms: Aeribacillus pallidus, Aeribacillus pallidus RAPc8
Crystal structure: the crystal structure of amidase at a resolution of 1.9 A is solved by molecular replacement from a crystal belonging to the primitive cubic space group P4232 [Aeribacillus pallidus]

Agarkar, V.B.; Kimani, S.W.; Cowan, D.A.; Sayed, M.F.; Sewell, B.T. The quaternary structure of the amidase from Geobacillus pallidus RAPc8 is revealed by its crystal packing (2006), Acta Crystallogr. Sect. F, F62, 1174-1178.
Organisms: Aeribacillus pallidus, Aeribacillus pallidus RAPc8
Protein: recombinantly expressed in Escherichia coli [Aeribacillus pallidus, Aeribacillus pallidus RAPc8]
Crystal structure: crystallized using the hanging-drop vapour-diffusion method. Crystals produced in the presence of 1.2 M sodium citrate, 400 mM NaCl, 100 mM sodium acetate pH 5.6 are selected for X-ray diffraction studies. A data set having acceptable statistics to 1.96 A resolution is collected under cryoconditions using an in-house X-ray source. The space group is determined to be primitive cubic P4(2)32, with unit-cell parameter a = 130.49 A [Aeribacillus pallidus]

Zheng, R.C.; Zheng, Y.G.; Shen, Y.C. A screening system for active and enantioselective amidase based on its acyl transfer activity (2007), Appl. Microbiol. Biotechnol., 74, 256-262.
Organisms: Delftia tsuruhatensis, Delftia tsuruhatensis MA52, Ochrobactrum sp., Ochrobactrum sp. T12, Pseudomonas sp., Pseudomonas sp. W13, Rhodococcus sp., Rhodococcus sp. AA21
Substrates and products: (R)-2,2-dimethyl cyclopropanecarboxamide + hydroxylamine -> (R)-2,2-dimethylcyclopropane hydroxamic acid + NH3 (R-stereospecific avtivity) [Ochrobactrum sp., Delftia tsuruhatensis, Ochrobactrum sp. T12, Delftia tsuruhatensis MA52]; (S)-2,2-dimethyl cyclopropanecarboxamide + hydroxylamine -> (S)-2,2-dimethylcyclopropane hydroxamic acid + NH3 (S-stereospecific activity) [Pseudomonas sp., Rhodococcus sp., Rhodococcus sp. AA21, Pseudomonas sp. W13]

Makhongela, H.S.; Glowacka, A.E.; Agarkar, V.B.; Sewell, B.T.; Weber, B.; Cameron, R.A.; Cowan, D.A.; Burton, S.G. A novel thermostable nitrilase superfamily amidase from Geobacillus pallidus showing acyl transfer activity (2007), Appl. Microbiol. Biotechnol., 75, 801-811.
Organisms: Aeribacillus pallidus, Aeribacillus pallidus RAPc8
Substrates and products: acetamide + H2O -> acetate + NH3 [Aeribacillus pallidus, Aeribacillus pallidus RAPc8]; acetamide + hydroxylamine -> acetylhydroxamic acid + NH3 [Aeribacillus pallidus]; acrylamide + H2O -> acrylate + NH3 (102% of the activity with acetamide) [Aeribacillus pallidus]; acrylamide + hydroxylamine -> acryloylhydroxamic acid + NH3 [Aeribacillus pallidus]; D-lactamide + H2O -> D-lactate + NH3 (17% of the activity with acetamide, D-selectivity towards lactamide) [Aeribacillus pallidus]; D-lactamide + hydroxylamine -> ? [Aeribacillus pallidus]; diacetamide + H2O -> ? (14% of the activity with acetamide) [Aeribacillus pallidus]; fluoroacetamide + H2O -> fluoroacetate + NH3 (165% of the activity with acetamide) [Aeribacillus pallidus]; formamide + H2O -> formate + NH3 (30% of the activity with acetamide) [Aeribacillus pallidus, Aeribacillus pallidus RAPc8]; isobutyramide + H2O -> isobutanoate + NH3 (16% of the activity with acetamide) [Aeribacillus pallidus]; isobutyramide + hydroxylamine -> isobutyrylhydroxamic acid + NH3 [Aeribacillus pallidus]; L-alaninamide + H2O -> L-Ala + NH3 (3% of the activity with acetamide) [Aeribacillus pallidus]; acyl transfer reactions are demonstrated with acetamide, propionamide, isobutyramide, and acrylamide as substrates and hydroxylamine as the acyl acceptor. The highest reaction rate being with isobutyramide. Immobilization by entrapment in polyacrylamide gels, covalent binding on Eupergit C beads at 4°C and on Amberlite-XAD57 results in low protein binding and low activity, but immobilization on Eupergit C beads at 25°C with cross-linking resulted in high protein binding yield and high immobilized specific activity. No activity with: nicotinamide, isonicotinamide, L-asparagine, D-asparagine, DL-phenylalanine, L-prolinamide, hexanamide [Aeribacillus pallidus, Aeribacillus pallidus RAPc8]; not active on L-lactamide [Aeribacillus pallidus, Aeribacillus pallidus RAPc8]; propionamide + H2O -> propionate + NH3 (67% of the activity with acetamide) [Aeribacillus pallidus]; propionamide + hydroxylamine -> propionylhydroxamic acid + NH3 [Aeribacillus pallidus]; urea + H2O -> ? (1.5% of the activity with acetamide) [Aeribacillus pallidus, Aeribacillus pallidus RAPc8]
Activators (+): dithiothreitol (activation to 150% original activity results from addition of dithiothreitol at millimolar concentration) [Aeribacillus pallidus]
Inhibitors (-): 2-mercaptoethanol (complete inhibition at 5% (v/v) 2-mercaptoethanol) [Aeribacillus pallidus]; acetamide (substrate inhibition) [Aeribacillus pallidus]; acetone (5% v/v, 86% inhibition; 86% decreased activity at 5% (v/v)) [Aeribacillus pallidus]; acetonitrile (5% v/v, 93% inhibition; 93% decreased activity at 5% (v/v)) [Aeribacillus pallidus]; Acrylamide (substrate inhibition) [Aeribacillus pallidus]; Co2+ (89-48% residual activity at 1 mM) [Aeribacillus pallidus]; Cu2+ (89-48% residual activity at 1 mM) [Aeribacillus pallidus]; Dimethyl sulfide (5% v/v, complete inhibition; complete inhibition at 5% (v/v)) [Aeribacillus pallidus]; dimethyl sulfoxide (5% v/v, complete inhibition; complete inhibition at 5% (v/v)) [Aeribacillus pallidus]; dithiothreitol (80% residual activity at 1 mM) [Aeribacillus pallidus]; ethanol (58% decreased activity at 5% (v/v); 5% v/v, 58% inhibition) [Aeribacillus pallidus]; Fe3+ (89-48% residual activity at 1 mM) [Aeribacillus pallidus]; H2O2 (5% v/v, complete inhibition; complete inhibition at 5% (v/v) H2O2) [Aeribacillus pallidus]; Isopropanol (5% v/v, 60% inhibition; 60% decreased activity at 5% (v/v)) [Aeribacillus pallidus]; mercaptoethanol (5% v/v, complete inhibition) [Aeribacillus pallidus]; methanol (50% decreased activity at 5% (v/v); 5% v/v, 50% inhibition) [Aeribacillus pallidus]; n-butanol (48% decreased activity at 5% (v/v); 5% v/v, 48% inhibition) [Aeribacillus pallidus]; Zn2+ (89-48% residual activity at 1 mM) [Aeribacillus pallidus]
Ki: 2.3 mM for Acrylamide (pH 7.2) [Aeribacillus pallidus]; 2.3 mM for Acrylamide (at pH 7 and 50°C) [Aeribacillus pallidus]; 12.1 mM for acetamide (pH 7.2) [Aeribacillus pallidus]; 12.1 mM for acetamide (at pH 7 and 50°C) [Aeribacillus pallidus]
KM: 22.7 mM for acetamide (pH 7.2) [Aeribacillus pallidus]; 43.8 mM for Acrylamide (pH 7.2) [Aeribacillus pallidus]
kcat: 38.7 s-1 for Acrylamide (pH 7.2) [Aeribacillus pallidus]; 2668 s-1 for acetamide (pH 7.2) [Aeribacillus pallidus]
Specific activity: 37.5 µmol/min/mg (reombinant enzyme in crude extract, at pH 7 and 50°C) [Aeribacillus pallidus]; 221 µmol/min/mg [Aeribacillus pallidus]; 221 µmol/min/mg (recombinant enzyme after 6fold purification, at pH 7 and 50°C) [Aeribacillus pallidus]
Subunits: hexamer (6 * 38000, SDS-PAGE) [Aeribacillus pallidus]; homohexamer (6 * 38000, SDS-PAGE) [Aeribacillus pallidus]
Molecular weight: 38000 Da (6 * 38000, SDS-PAGE) [Aeribacillus pallidus]; 218000 Da (gel filtration) [Aeribacillus pallidus]; 228000 Da (SDS-PAGE) [Aeribacillus pallidus]
pH optimum: 6-8 (enzyme immobilized on Eupergit C beads) [Aeribacillus pallidus]; 7 [Aeribacillus pallidus]; 7 (soluble enzyme) [Aeribacillus pallidus]
pH range: 4-9 (pH 4.0: about 60% of maximal activity, soluble enzyme. pH 4.0: about 75% of maximal activity, enzyme immobilized on Eupergit C beads. and enzyme immobilized on Eupergit C beads. pH 9.0: about 40% of maximal activity, soluble enzyme. pH 9.0: about 90% of maximal activity, enzyme immobilized on Eupergit C beads) [Aeribacillus pallidus]
Temperature optimum: 50 °C [Aeribacillus pallidus]; 50 °C (soluble enzyme and enzyme immobilized on Eupergit C beads at 25°C with cross-linking) [Aeribacillus pallidus]
Temperature range: 40-80 °C (40°C: about 70% of maximal activity, soluble enzyme. 40°C: about 30% of maximal activity, enzyme immobilized on Eupergit C beads. 80°C: about 50% of maximal activity, soluble enzyme. 80°C: about 55% of maximal activity, enzyme immobilized on Eupergit C beads) [Aeribacillus pallidus]
Thermal stability: 50 °C (half-life: more than 5 h for soluble enzyme) [Aeribacillus pallidus]; 50-80 °C (high thermal stability at 50°C and 60°C with half-lives greater than 5 h at both temperatures, the half-life values are 43 min and 10 min at 70°C and 80°C) [Aeribacillus pallidus]; 60 °C (half-life: more than 5 h for soluble enzyme) [Aeribacillus pallidus]; 70 °C (half-life: 43 min for soluble enzyme, 52 min for enzyme immobilized on Eupergit C beads at 25°C with cross-linking) [Aeribacillus pallidus]; 80 °C (half-life: 10 min for soluble enzyme, 30 min for enzyme immobilized on Eupergit C beads at 25°C with cross-linking) [Aeribacillus pallidus]
Stability: binding on Eupergit C beads at 4°C and on Amberlite-XAD57 results in low protein binding and low activity, but immobilization on Eupergit C beads at 25°C with cross-linking results in high protein binding yield and high immobilized specific activity (80% of non-immobilized activity) [Aeribacillus pallidus]
Oxidation stability: after incubation for 24 days at 20°C, buffered samples of amidase without reducing agents are completely inactivated. Samples incubated in the presence of 1 mM DTT show activities of approximately 80% of initial levels. At 20 mM DTT under otherwise identical conditions, acyl transfer activity is 200% higher than activities measured at time zero [Aeribacillus pallidus]
Cloning: expressed in Escherichia coli [Aeribacillus pallidus]; expression in Escherichia coli [Aeribacillus pallidus]
Purification: heat precipitation and S-300 gel filtration [Aeribacillus pallidus]
Application: synthesis (the amidase has potential for application under high temperature conditions as a biocatalyst for D-selective amide hydrolysis producing enantiomerically pure carboxylic acids and for production of novel amides by acyl transfer) [Aeribacillus pallidus]

Sit, S.Y.; Conway, C.; Bertekap, R.; Xie, K.; Bourin, C.; Burris, K.; Deng, H. Novel inhibitors of fatty acid amide hydrolase (2007), Bioorg. Med. Chem. Lett., 17, 3287-3291.
Organisms: Homo sapiens, Rattus norvegicus
Inhibitors (-): 1-[6-(2-methyl-4,5-diphenyl-1H-imidazol-1-yl)hexyl]-3-phenylurea [Homo sapiens]; 2,6-difluorophenyl [6-[4,5-bis(4-fluorophenyl)-2-methyl-1H-imidazol-1-yl]hexyl]carbamate [Homo sapiens]; 2-fluorophenyl [1-ethyl-6-(2-methyl-4,5-diphenyl-1H-imidazol-1-yl)hexyl]carbamate [Homo sapiens]; 2-fluorophenyl [1-methyl-6-(2-methyl-4,5-diphenyl-1H-imidazol-1-yl)hexyl]carbamate [Homo sapiens]; 2-fluorophenyl [6-(2-methyl-4,5-diphenyl-1H-imidazol-1-yl)-1-(1-methylethyl)hexyl]carbamate [Homo sapiens]; 2-fluorophenyl [6-(2-methyl-4,5-diphenyl-1H-imidazol-1-yl)-1-phenylhexyl]carbamate [Homo sapiens]; 2-fluorophenyl [6-(2-methyl-4,5-diphenyl-1H-imidazol-1-yl)hexyl]carbamate [Homo sapiens]; 2-fluorophenyl [6-(2-methyl-4,5-diphenyl-1H-imidazol-1-yl)hexyl]carbamate (potentiates the effects of exogenous anandamide (1 mg/kg, iv) in a rat thermal escape test (Hargreaves test), and shows robust antinociceptive activity in (1 mg/kg, iv) in a rat thermal escape test (Hargreaves test), and shows robust antinociceptive activity in animal models of persistent (formalin test) and neuropathic (Chung model) pain) [Rattus norvegicus]; 2-fluorophenyl [6-[4,5-bis(4-fluorophenyl)-2-methyl-1H-imidazol-1-yl]hexyl]carbamate [Homo sapiens]; ethyl 4-[3-(4,5-diphenyl-1H-imidazol-1-yl)phenoxy]butanoate [Homo sapiens]; ethyl 4-[4-(4,5-diphenyl-1H-imidazol-1-yl)phenoxy]butanoate [Homo sapiens]; ethyl 6-(2-ethyl-4,5-diphenyl-1H-imidazol-1-yl)hexanoate [Homo sapiens]; ethyl 7-(2-ethyl-4,5-diphenyl-1H-imidazol-1-yl)heptanoate [Homo sapiens]; ethyl 7-[4,5-bis(4-fluorophenyl)-2-methyl-1H-imidazol-1-yl]heptanoate [Homo sapiens]; ethyl 8-(2-ethyl-4,5-diphenyl-1H-imidazol-1-yl)octanoate [Homo sapiens]; methyl [3-(4,5-diphenyl-1H-imidazol-1-yl)phenoxy]acetate [Homo sapiens]; methyl [4-(4,5-diphenyl-1H-imidazol-1-yl)phenoxy]acetate [Homo sapiens]; N,N-dimethyl-7-(2-methyl-4,5-diphenyl-1H-imidazol-1-yl)heptanamide [Homo sapiens]; N-methyl-7-(2-methyl-4,5-diphenyl-1H-imidazol-1-yl)heptanamide [Homo sapiens]; phenyl [6-(2-methyl-4,5-diphenyl-1H-imidazol-1-yl)hexyl]carbamate [Homo sapiens]
Ki: 0.0000016 mM for phenyl [6-(2-methyl-4,5-diphenyl-1H-imidazol-1-yl)hexyl]carbamate [Homo sapiens]; 0.000002 mM for 2-fluorophenyl [6-(2-methyl-4,5-diphenyl-1H-imidazol-1-yl)hexyl]carbamate [Homo sapiens]; 0.0000042 mM for 2-fluorophenyl [1-methyl-6-(2-methyl-4,5-diphenyl-1H-imidazol-1-yl)hexyl]carbamate [Homo sapiens]; 0.00001 mM for 2-fluorophenyl [6-[4,5-bis(4-fluorophenyl)-2-methyl-1H-imidazol-1-yl]hexyl]carbamate [Homo sapiens]; 0.000011 mM for ethyl 7-(2-ethyl-4,5-diphenyl-1H-imidazol-1-yl)heptanoate [Homo sapiens]; 0.000024 mM for 2,6-difluorophenyl [6-[4,5-bis(4-fluorophenyl)-2-methyl-1H-imidazol-1-yl]hexyl]carbamate [Homo sapiens]; 0.00003 mM for 2-fluorophenyl [1-ethyl-6-(2-methyl-4,5-diphenyl-1H-imidazol-1-yl)hexyl]carbamate [Homo sapiens]; 0.000031 mM for ethyl 8-(2-ethyl-4,5-diphenyl-1H-imidazol-1-yl)octanoate [Homo sapiens]; 0.000032 mM for ethyl 6-(2-ethyl-4,5-diphenyl-1H-imidazol-1-yl)hexanoate [Homo sapiens]; 0.000064 mM for ethyl 4-[4-(4,5-diphenyl-1H-imidazol-1-yl)phenoxy]butanoate [Homo sapiens]; 0.000064 mM for ethyl 7-[4,5-bis(4-fluorophenyl)-2-methyl-1H-imidazol-1-yl]heptanoate [Homo sapiens]; 0.000091 mM for ethyl 4-[3-(4,5-diphenyl-1H-imidazol-1-yl)phenoxy]butanoate [Homo sapiens]; 0.00011 mM for 2-fluorophenyl [6-(2-methyl-4,5-diphenyl-1H-imidazol-1-yl)-1-phenylhexyl]carbamate [Homo sapiens]; 0.00025 mM for 2-fluorophenyl [6-(2-methyl-4,5-diphenyl-1H-imidazol-1-yl)-1-(1-methylethyl)hexyl]carbamate [Homo sapiens]; 0.00067 mM for methyl [4-(4,5-diphenyl-1H-imidazol-1-yl)phenoxy]acetate [Homo sapiens]; 0.00097 mM for N,N-dimethyl-7-(2-methyl-4,5-diphenyl-1H-imidazol-1-yl)heptanamide [Homo sapiens]; 0.0017 mM for N-methyl-7-(2-methyl-4,5-diphenyl-1H-imidazol-1-yl)heptanamide [Homo sapiens]; 0.0065 mM for methyl [3-(4,5-diphenyl-1H-imidazol-1-yl)phenoxy]acetate [Homo sapiens]; 0.01 mM for 1-[6-(2-methyl-4,5-diphenyl-1H-imidazol-1-yl)hexyl]-3-phenylurea [Homo sapiens]
IC50: 0.000002 mM for 2-fluorophenyl [6-(2-methyl-4,5-diphenyl-1H-imidazol-1-yl)hexyl]carbamate [Rattus norvegicus]
Application: medicine (FAAH inhibition shows potential utility for the clinical treatment of persistent and neuropathic pain) [Homo sapiens, Rattus norvegicus]

Metaferia, B.B.; Ray, S.; Smith, J.A.; Bewley, C.A. Design and synthesis of substrate-mimic inhibitors of mycothiol-S-conjugate amidase from Mycobacterium tuberculosis (2007), Bioorg. Med. Chem. Lett., 17, 444-447.
Organisms: Mycobacterium tuberculosis
Substrates and products: mycothiol bimane + H2O -> ?
Names used: mycothiol-S-conjugate amidase

Timmons, A.; Seierstad, M.; Apodaca, R.; Epperson, M.; Pippel, D.; Brown, S.; Chang, L.; Scott, B.; Webb, M.; Chaplan, S.R.; Breitenbucher, J.G. Novel ketooxazole based inhibitors of fatty acid amide hydrolase (FAAH) (2008), Bioorg. Med. Chem. Lett., 18, 2109-2113.
Organisms: Homo sapiens
Inhibitors (-): 1-(1,3-oxazol-2-yl)-4-piperidin-4-ylbutan-1-one; 1-(1,3-oxazol-2-yl)-4-[1-(3-phenylpropanoyl)piperidin-4-yl]butan-1-one; 1-(1,3-oxazol-2-yl)-4-[1-(phenylacetyl)piperidin-4-yl]butan-1-one; 1-(1,3-oxazol-2-yl)-4-[1-(phenylsulfonyl)piperidin-4-yl]butan-1-one; 1-(1,3-oxazol-2-yl)-4-[1-[(2-phenylethyl)sulfonyl]piperidin-4-yl]butan-1-one; 4-(1-benzoylpiperidin-4-yl)-1-(1,3-oxazol-2-yl)butan-1-one; 4-(1-benzylpiperidin-4-yl)-1-(1,3-oxazol-2-yl)butan-1-one; 4-[1-(2-bromobenzyl)piperidin-4-yl]-1-(1,3-oxazol-2-yl)butan-1-one; 4-[1-(2-chlorobenzyl)piperidin-4-yl]-1-(1,3-oxazol-2-yl)butan-1-one; 4-[1-(2-methoxybenzyl)piperidin-4-yl]-1-(1,3-oxazol-2-yl)butan-1-one; 4-[1-(2-methylbenzyl)piperidin-4-yl]-1-(1,3-oxazol-2-yl)butan-1-one; 4-[1-(3,3-dimethylbutanoyl)piperidin-4-yl]-1-(1,3-oxazol-2-yl)butan-1-one; 4-[1-(3-bromobenzyl)piperidin-4-yl]-1-(1,3-oxazol-2-yl)butan-1-one; 4-[1-(3-chlorobenzyl)piperidin-4-yl]-1-(1,3-oxazol-2-yl)butan-1-one; 4-[1-(3-cyclohexylpropanoyl)piperidin-4-yl]-1-(1,3-oxazol-2-yl)butan-1-one; 4-[1-(3-methoxybenzyl)piperidin-4-yl]-1-(1,3-oxazol-2-yl)butan-1-one; 4-[1-(3-methylbenzyl)piperidin-4-yl]-1-(1,3-oxazol-2-yl)butan-1-one; 4-[1-(4-bromobenzyl)piperidin-4-yl]-1-(1,3-oxazol-2-yl)butan-1-one; 4-[1-(4-chlorobenzyl)piperidin-4-yl]-1-(1,3-oxazol-2-yl)butan-1-one; 4-[1-(4-methoxybenzyl)piperidin-4-yl]-1-(1,3-oxazol-2-yl)butan-1-one; 4-[1-(4-methylbenzyl)piperidin-4-yl]-1-(1,3-oxazol-2-yl)butan-1-one; 4-[1-(benzylsulfonyl)piperidin-4-yl]-1-(1,3-oxazol-2-yl)butan-1-one; 4-[1-(cyclohexylacetyl)piperidin-4-yl]-1-(1,3-oxazol-2-yl)butan-1-one; 4-[1-(cyclohexylcarbonyl)piperidin-4-yl]-1-(1,3-oxazol-2-yl)butan-1-one; 4-[1-(cyclopropylcarbonyl)piperidin-4-yl]-1-(1,3-oxazol-2-yl)butan-1-one; 4-[1-(isopropylsulfonyl)piperidin-4-yl]-1-(1,3-oxazol-2-yl)butan-1-one; 4-[1-[3-(1-methylethoxy)benzyl]piperidin-4-yl]-1-(1,3-oxazol-2-yl)butan-1-one; 4-[1-[3-(1-methylethyl)benzyl]piperidin-4-yl]-1-(1,3-oxazol-2-yl)butan-1-one; 4-[1-[4-(1-methylethoxy)benzyl]piperidin-4-yl]-1-(1,3-oxazol-2-yl)butan-1-one; 4-[1-[4-(1-methylethyl)benzyl]piperidin-4-yl]-1-(1,3-oxazol-2-yl)butan-1-one; benzyl 4-[4-(1,3-oxazol-2-yl)-4-oxobutyl]piperidine-1-carboxylate; isopropyl 4-[4-(1,3-oxazol-2-yl)-4-oxobutyl]piperidine-1-carboxylate; tert-butyl 4-[4-(1,3-oxazol-2-yl)-4-oxobutyl]piperidine-1-carboxylate
IC50: 0.000001 mM for 4-[1-[3-(1-methylethyl)benzyl]piperidin-4-yl]-1-(1,3-oxazol-2-yl)butan-1-one; 0.000002 mM for tert-butyl 4-[4-(1,3-oxazol-2-yl)-4-oxobutyl]piperidine-1-carboxylate; 0.0000025 mM for 1-(1,3-oxazol-2-yl)-4-[1-(phenylsulfonyl)piperidin-4-yl]butan-1-one; 0.000003 mM for 4-[1-(3-cyclohexylpropanoyl)piperidin-4-yl]-1-(1,3-oxazol-2-yl)butan-1-one; 0.0000036 mM for 4-[1-[4-(1-methylethyl)benzyl]piperidin-4-yl]-1-(1,3-oxazol-2-yl)butan-1-one; 0.000004 mM for benzyl 4-[4-(1,3-oxazol-2-yl)-4-oxobutyl]piperidine-1-carboxylate; 0.000004 mM for isopropyl 4-[4-(1,3-oxazol-2-yl)-4-oxobutyl]piperidine-1-carboxylate; 0.000005 mM for 4-[1-[3-(1-methylethoxy)benzyl]piperidin-4-yl]-1-(1,3-oxazol-2-yl)butan-1-one; 0.000006 mM for 1-(1,3-oxazol-2-yl)-4-[1-[(2-phenylethyl)sulfonyl]piperidin-4-yl]butan-1-one; 0.00001 mM for 4-[1-(3-bromobenzyl)piperidin-4-yl]-1-(1,3-oxazol-2-yl)butan-1-one; 0.000014 mM for 4-[1-[4-(1-methylethoxy)benzyl]piperidin-4-yl]-1-(1,3-oxazol-2-yl)butan-1-one; 0.000022 mM for 1-(1,3-oxazol-2-yl)-4-[1-(3-phenylpropanoyl)piperidin-4-yl]butan-1-one; 0.000034 mM for 4-[1-(3-methoxybenzyl)piperidin-4-yl]-1-(1,3-oxazol-2-yl)butan-1-one; 0.000045 mM for 4-[1-(4-bromobenzyl)piperidin-4-yl]-1-(1,3-oxazol-2-yl)butan-1-one; 0.000045 mM for 4-[1-(cyclohexylcarbonyl)piperidin-4-yl]-1-(1,3-oxazol-2-yl)butan-1-one; 0.00006 mM for 4-[1-(3-chlorobenzyl)piperidin-4-yl]-1-(1,3-oxazol-2-yl)butan-1-one; 0.000066 mM for 4-[1-(4-chlorobenzyl)piperidin-4-yl]-1-(1,3-oxazol-2-yl)butan-1-one; 0.000077 mM for 4-(1-benzoylpiperidin-4-yl)-1-(1,3-oxazol-2-yl)butan-1-one; 0.00009 mM for 4-[1-(3,3-dimethylbutanoyl)piperidin-4-yl]-1-(1,3-oxazol-2-yl)butan-1-one; 0.00009 mM for 4-[1-(3-methylbenzyl)piperidin-4-yl]-1-(1,3-oxazol-2-yl)butan-1-one; 0.0001 mM for 4-[1-(cyclohexylacetyl)piperidin-4-yl]-1-(1,3-oxazol-2-yl)butan-1-one; 0.00013 mM for 4-[1-(4-methoxybenzyl)piperidin-4-yl]-1-(1,3-oxazol-2-yl)butan-1-one; 0.00014 mM for 4-[1-(isopropylsulfonyl)piperidin-4-yl]-1-(1,3-oxazol-2-yl)butan-1-one; 0.00025 mM for 4-[1-(cyclopropylcarbonyl)piperidin-4-yl]-1-(1,3-oxazol-2-yl)butan-1-one; 0.00026 mM for 4-[1-(2-chlorobenzyl)piperidin-4-yl]-1-(1,3-oxazol-2-yl)butan-1-one; 0.000315 mM for 4-(1-benzylpiperidin-4-yl)-1-(1,3-oxazol-2-yl)butan-1-one; 0.000315 mM for 4-[1-(2-bromobenzyl)piperidin-4-yl]-1-(1,3-oxazol-2-yl)butan-1-one; 0.0004 mM for 4-[1-(4-methylbenzyl)piperidin-4-yl]-1-(1,3-oxazol-2-yl)butan-1-one; 0.0005 mM for 1-(1,3-oxazol-2-yl)-4-[1-(phenylacetyl)piperidin-4-yl]butan-1-one; 0.0006 mM for 4-[1-(benzylsulfonyl)piperidin-4-yl]-1-(1,3-oxazol-2-yl)butan-1-one; 0.0012 mM for 4-[1-(2-methylbenzyl)piperidin-4-yl]-1-(1,3-oxazol-2-yl)butan-1-one; 0.004 mM for 4-[1-(2-methoxybenzyl)piperidin-4-yl]-1-(1,3-oxazol-2-yl)butan-1-one; 0.0057 mM for 1-(1,3-oxazol-2-yl)-4-piperidin-4-ylbutan-1-one
Names used: FAAH

Tsuboi, K.; Takezaki, N.; Ueda, N. The N-acylethanolamine-hydrolyzing acid amidase (NAAA) (2007), Chem. Biodivers., 4, 1914-1925.
Organisms: Homo sapiens, Mus musculus, Rattus norvegicus, Sus scrofa
Protein: FAAH (O00519), NAAA (Q02083) [Homo sapiens]; Faah (O08914), Naaa (Q9D7V9) [Mus musculus]; Faah (P97612), Naaa (Q5KTC7) [Rattus norvegicus]; FAAH (Q9TUI8) [Sus scrofa]
Substrates and products: 2-arachidonoylglycerol + H2O -> arachidonic acid + glycerol [Homo sapiens, Sus scrofa]; 2-arachidonoylglycerol + H2O -> ? [Mus musculus, Rattus norvegicus]; anandamide + H2O -> arachidonic acid + ethanolamine (substrates in order of decreasing activity: anandamide, N-oleoylethanolamine, N-palmitoylethanolamine) [Mus musculus, Rattus norvegicus, Homo sapiens, Sus scrofa]; anandamide + H2O -> arachidonic acid + ethanolamine (substrates in order of decreasing activity: N-palmitoylethanolamine, N-oleoylethanolamine, anandamide) [Homo sapiens, Rattus norvegicus, Mus musculus]; hardly hydrolyzes 2-arachidonoylglycerol [Homo sapiens, Rattus norvegicus, Mus musculus]; N-oleoylethanolamine + H2O -> oleic acid + ethanolamine (substrates in order of decreasing activity: anandamide, N-oleoylethanolamine, N-palmitoylethanolamine) [Mus musculus, Rattus norvegicus, Homo sapiens, Sus scrofa]; N-oleoylethanolamine + H2O -> oleic acid + ethanolamine (substrates in order of decreasing activity: N-palmitoylethanolamine, N-oleoylethanolamine, anandamide) [Homo sapiens, Rattus norvegicus, Mus musculus]; N-palmitoylethanolamine + H2O -> palmitic acid + ethanolamine (substrates in order of decreasing activity: anandamide, N-oleoylethanolamine, N-palmitoylethanolamine) [Mus musculus, Rattus norvegicus, Homo sapiens, Sus scrofa]; N-palmitoylethanolamine + H2O -> palmitic acid + ethanolamine (substrates in order of decreasing activity: N-palmitoylethanolamine, N-oleoylethanolamine, anandamide) [Homo sapiens, Rattus norvegicus, Mus musculus]
Activators (+): dithiothreitol (activates) [Homo sapiens, Rattus norvegicus, Mus musculus]; no activation by dithiothreitol [Mus musculus, Rattus norvegicus, Homo sapiens, Sus scrofa]
Inhibitors (-): DNA containing thymine glycol [Homo sapiens, Mus musculus, Rattus norvegicus, Sus scrofa]; N-(cyclohexylcarbonyl)pentadecylamine [Homo sapiens, Mus musculus, Rattus norvegicus]; PCMB [Homo sapiens, Mus musculus, Rattus norvegicus]; PMSF [Homo sapiens, Mus musculus, Rattus norvegicus, Sus scrofa]; URB597 [Homo sapiens, Mus musculus, Rattus norvegicus, Sus scrofa]
Localisation: lysosome [Homo sapiens, Rattus norvegicus, Mus musculus]; membrane [Mus musculus, Rattus norvegicus, Homo sapiens, Sus scrofa]
Source tissue: brain [Mus musculus, Rattus norvegicus, Homo sapiens, Sus scrofa]; liver [Mus musculus, Rattus norvegicus, Homo sapiens, Sus scrofa]; lung [Homo sapiens, Rattus norvegicus, Mus musculus]; small intestine [Homo sapiens, Rattus norvegicus, Mus musculus, Sus scrofa]; spleen [Homo sapiens, Rattus norvegicus, Mus musculus]; testis [Mus musculus, Rattus norvegicus, Homo sapiens, Sus scrofa]; thymus [Homo sapiens, Rattus norvegicus, Mus musculus]
pH optimum: 4.5-5 [Homo sapiens, Rattus norvegicus, Mus musculus]; 8.5-10 [Mus musculus, Rattus norvegicus, Homo sapiens, Sus scrofa]
Names used: FAAH-1 [Mus musculus, Rattus norvegicus, Homo sapiens, Sus scrofa]; fatty acid amide hydrolase 1 [Mus musculus, Rattus norvegicus, Homo sapiens, Sus scrofa]; N-acylethanolaminehydrolyzing acid amidase [Homo sapiens, Rattus norvegicus, Mus musculus]; NAAA [Homo sapiens, Rattus norvegicus, Mus musculus]

Lodola, A.; Mor, M.; Rivara, S.; Christov, C.; Tarzia, G.; Piomelli, D.; Mulholland, A.J. Identification of productive inhibitor binding orientation in fatty acid amide hydrolase (FAAH) by QM/MM mechanistic modelling (2008), Chem. Commun. (Camb. ), 2, 214-216.
Organisms: Rattus norvegicus
Substrates and products: anandamide + H2O -> ?
Localisation: membrane
Source tissue: brain

Cantarella, M.; Cantarella, L.; Gallifuoco, A.; Intellini, R.; Kaplan, O.; Spera, A.; Martinkova, L. Amidase-catalyzed production of nicotinic acid in batch and continuous stirred membrane reactors (2008), Enzyme Microb. Technol., 42, 222-229.
Organisms: Microbacterium imperiale, Microbacterium imperiale CBS 498-74
Substrates and products: nicotinamide + H2O -> nicotinic acid + NH3 [Microbacterium imperiale, Microbacterium imperiale CBS 498-74]
Source tissue: resting cell [Microbacterium imperiale]
Temperature optimum: 60 °C [Microbacterium imperiale]
Temperature range: amidase-catalysed reaction provides an activation energy value of 52.6/53.5 kJ/mol [Microbacterium imperiale]; 45-65 °C (45°C: about 45% of maximal activity, 65°C: about 70% of maximal activity) [Microbacterium imperiale]
Thermal stability: 50 °C (half-life: 200 h) [Microbacterium imperiale]; 60 °C (half-life: 5 h) [Microbacterium imperiale]
Application: synthesis (amidase-catalyzed production of nicotinic acid in batch and continuous stirred membrane reactors) [Microbacterium imperiale]

Neu, D.; Lehmann, T.; Elleuche, S.; Pollmann, S. Arabidopsis amidase 1, a member of the amidase signature family (2007), FEBS J., 274, 3440-3451.
Organisms: Arabidopsis thaliana
Substrates and products: indole-3-acetamide + H2O -> indole-3-acetic acid + NH3
Inhibitors (-): diethyl dicarbonate; phenylmethanesulfonyl fluoride
Variants: C145A (mutant enzyme shows 9.7% of wild-type eactivity); C145S (mutant enzyme shows 6.2% of wild-type eactivity); D133A (inactive mutant enzyme); D133E (mutant enzyme shows 0.16% of wild-type eactivity); K36A (inactive mutant enzyme); K36R (mutant enzyme shows 9.5% of wild-type eactivity); S113A (inactive mutant enzyme); S113T (inactive mutant enzyme); S114A (inactive mutant enzyme); S114T (mutant enzyme shows 0.26% of wild-type eactivity); S137A (mutant enzyme shows 0.59% of wild-type eactivity); S137T (inactive mutant enzyme); S214T (mutant enzyme shows 83% of wild-type eactivity)
Names used: AMI1; amidase 1; indole-3-acetamide amidohydrolase

Jin, S.J.; Zheng, R.C.; Zheng, Y.G.; Shen, Y.C. R-enantioselective hydrolysis of 2,2-dimethylcyclopropanecarboxamide by amidase from a newly isolated strain Brevibacterium epidermidis ZJB-07021 (2008), J. Appl. Microbiol., 105, 1150-1157.
Organisms: Brevibacterium epidermidis, Brevibacterium epidermidis ZJB-07021
Substrates and products: 2,2-dimethylcyclopropanecarboxamide + H2O -> (R)-2,2-dimethylcyclopropanecarboxylic acid + NH3 (70 min of bioconversion at 35°C, kinetic resolution of (R,S)-2,2-dimethylcyclopropanecarboxamide by the amidase affords (S)-2,2-dimethylcyclopropanecarboxamide in 41.1% yield (>99% ee) and (R)-2,2-dimethylcyclopropanecarboxylic acid in 49.9% yield (69.7% ee). The enantioselectivity is temperature dependent and is enhanced from 12.6 at 45°C to 65.9 at 14°C) [Brevibacterium epidermidis, Brevibacterium epidermidis ZJB-07021]
Names used: R-stereospecific amidase [Brevibacterium epidermidis]

Wei, B.Q.; Mikkelsen, T.S.; McKinney, M.K.; Lander, E.S.; Cravatt, B.F. A second fatty acid amide hydrolase with variable distribution among placental mammals (2006), J. Biol. Chem., 281, 36569-36578.
Organisms: Homo sapiens
Protein: FAAH (O00519), FAAH2 (Q6GMR7) (FAAH (O00519): from COS-7 cells transfected with human FAAH-1; FAAH2 (Q6GMR7): from COS-7 cells transfected with human FAAH-1)
Natural substrates and products: FAAH-1 plays a primary role in regulating endocannabinoid signaling
Substrates and products: anandamide + H2O -> arachidonic acid + ethanolamine (FAAH-1); anandamide + H2O -> arachidonic acid + ethanolamine (FAAH-2); no FAAH-2 activity is detected with N-oleoyl taurine; N-oleoyl ethanolamine + H2O -> oleic acid + ethanolamine (FAAH-1); N-oleoyl ethanolamine + H2O -> oleic acid + ethanolamine (FAAH-2); N-oleoyl taurine + H2O -> oleic acid + taurine (FAAH-1); N-palmitolyl ethanolamine + H2O -> palmitic acid + ethanolamine (FAAH-1); N-palmitolyl ethanolamine + H2O -> palmitic acid + ethanolamine (FAAH-2); oleamide + H2O -> oleic acid + NH3 (FAAH-1); oleamide + H2O -> oleic acid + NH3 (FAAH-2)
Inhibitors (-): 3'-(aminocarbonyl)biphenyl-3-yl cyclohexylcarbamate; 3'-carbamoylbiphenyl-3-yl undec-10-yn-1-ylcarbamate; 4-(benzyloxy)phenyl butylcarbamate; 7-phenyl-1-(5-pyridin-2-yl-1,3-oxazol-2-yl)heptan-1-one
IC50: 0.00000038 mM for 3'-carbamoylbiphenyl-3-yl undec-10-yn-1-ylcarbamate; 0.000001 mM for 3'-carbamoylbiphenyl-3-yl undec-10-yn-1-ylcarbamate; 0.0000134 mM for 7-phenyl-1-(5-pyridin-2-yl-1,3-oxazol-2-yl)heptan-1-one; 0.000206 mM for 7-phenyl-1-(5-pyridin-2-yl-1,3-oxazol-2-yl)heptan-1-one; 0.000283 mM for 4-(benzyloxy)phenyl butylcarbamate; 0.00136 mM for 4-(benzyloxy)phenyl butylcarbamate
Localisation: membrane (FAAH-1 shows predominantly cytoplasmic orientation); membrane (FAAH-2 is luminally orientated in the membrane)
Source tissue: brain (FAAH-1 is highly expressed); heart (FAAH-2); kidney (FAAH-1); kidney (FAAH-2); liver (FAAH-1); liver (FAAH-2); lung (FAAH-1); lung (FAAH-2); no FAAH-1 activity is detected in heart; prostate (FAAH-1); prostate (FAAH-2); small intestine (FAAH-1 is highly expressed); testis (FAAH-1 is highly expressed)
Names used: FAAH-1; FAAH-2; fatty acid amide hydrolase